Compound: Uracil
KEGG compound C00106

Properties:
- Formula: C4H4N2O2
- Exact mass: 112.0273
- Mol weight: 112.09

Reactions:
- UMP + Diphosphate <=> Uracil + 5-Phospho-alpha-D-ribose 1-diphosphate (R00966, EC 2.4.2.9)
- Uracil 5-carboxylate <=> Uracil + CO2 (R00973, EC 4.1.1.66)
- Cytosine + H2O <=> Uracil + Ammonia (R00974, EC 3.5.4.1)
- 5,6-Dihydrouracil + Oxygen <=> Uracil + Hydrogen peroxide (R00975, EC 1.3.3.7)
- Uracil + Acceptor + H2O <=> Barbiturate + Reduced acceptor (R00976, EC 1.17.99.4)
- 5,6-Dihydrouracil + NAD+ <=> Uracil + NADH + H+ (R00977, EC 1.3.1.1)
- 5,6-Dihydrouracil + NADP+ <=> Uracil + NADPH + H+ (R00978, EC 1.3.1.2)
- Uracil + D-Ribose 5-phosphate <=> Pseudouridine 5'-phosphate + H2O (R01055, EC 4.2.1.70)
- Uridine + H2O <=> Uracil + D-Ribose (R01080, EC 3.2.2.3, 3.2.2.8)
- Uridine + Orthophosphate <=> Uracil + alpha-D-Ribose 1-phosphate (R01876, EC 2.4.2.2, 2.4.2.3)
- Deoxyuridine + Orthophosphate <=> Uracil + 2-Deoxy-D-ribose 1-phosphate (R02484, EC 2.4.2.2, 2.4.2.3)
- Deoxyuridine + 2-Oxoglutarate + Oxygen <=> Deoxyribonolactone + Uracil + Succinate + CO2 (R02486, EC 1.14.11.10)
- O-Acetyl-L-serine + Uracil <=> 3-(Uracil-1-yl)-L-alanine + Acetate (R03131, EC 2.5.1.53)
- Uracil + Reduced FMN + Oxygen <=> (Z)-3-Ureidoacrylate peracid + FMN (R09936, EC 1.14.99.46)
- UMP + Orthophosphate <=> Uracil + D-Ribose 1,5-bisphosphate (R10838, EC 2.4.2.57)
- Uracil + Reduced FMN + Oxygen + NADH <=> Ureidoacrylate + H2O + FMN + NAD+ + H+ (R12544, EC 1.14.99.46)
- Uracil + FMN-N5-peroxide <=> Ureidoacrylate + FMN-N5-oxide (R12545, EC 1.14.99.46)
- UMP + H2O <=> Uracil + D-Ribose 5-phosphate (R12955, EC 3.2.2.10)

Pathways:
- Pyrimidine metabolism (map00240)
- beta-Alanine metabolism (map00410)
- Pantothenate and CoA biosynthesis (map00770)
- Metabolic pathways (map01100)
- Nucleotide metabolism (map01232)

Modules:
- Pyrimidine degradation, uracil => beta-alanine, thymine => 3-aminoisobutanoate (M00046)
- Pyrimidine degradation, uracil => 3-hydroxypropanoate (M00939)

Classification:
- Compounds with biological roles > Nucleic acids > Bases > Pyrimidines

Comment:
- Same as: D00027

Cross-references:
- CAS: 66-22-8
- PubChem: 3406
- ChEBI: 17568
- KNApSAcK: C00001513
- PDB-CCD: URA[PDBj]
- J-GLOBAL: J4.842I
